Ribociclib Predicted Metabolism Pathway new (PW176128)

Organism: Homo sapiens
Category: Metabolic

Description
Metabolites of Ribociclib are predicted with biotransformer.

Proteins
Cytochrome P450 3A4 (CYP3A4, P08684)

Compounds and other labels in the diagram
Liver

References
PMID 35536252